MNXR116524: reaction in the MetaNetX namespace

Reaction: acetyl-CoA (MNXM1104266) + 5 malonyl-CoA (MNXM1106093) + 8 H(+) (MNXM1) + O2 (MNXM735438) + 3 NADPH (MNXM738702) = 1,8-Dihydroxy-3-methylnaphthalene (MNXM12429) + 6 CO2 (MNXM13) + 3 NADP(+) (MNXM5) + 6 CoA (MNXM727276) + 4 H2O (WATER)
Mass and charge balanced.
EC numbers: 2.3.1

The same reaction in each source database:
- MetaCyc RXN-10796: acetyl-CoA + 5 malonyl-CoA + 3 NADPH + 8 H+ + dioxygen => 1,8-dihydroxy-3-methylnaphthalene + 6 CO2 + 6 coenzyme A + 3 NADP+ + 4 H2O
- ModelSEED rxn41470: 3 NADPH + O2 + Acetyl-CoA + 8 H+ + 5 Malonyl-CoA = 4 H2O + 3 NADP + 6 CoA + 6 CO2 + 1,8-Dihydroxy-3-methylnaphthalene
